Kinetic measurements of one enzymatic reaction
Arabidopsis thaliana: Sulfotransferases (EC 2.8.2), SOT12 (P52839). Source: A stress-inducible sulphotransferase sulphonates salicylic acid and confers pathogen resistance in Arabidopsis (PMID 20374532).
  forward direction; rate law Michaelis-Menten; recombinant; pH 5.5, 30 °C; concentration(unknown compound) 0.1 mg/ml, Vmax 2.67e-09 katal g^-1, concentration(Salicylate) 0.0005 to 0.005 M, kcat 9.91e-05 s^-1, Km(Salicylate) 0.00044 M

Reaction: 3'-Phosphoadenylyl sulfate + Salicylate <-> Adenosine 3',5'-bisphosphate + Salicylsulfuric acid (SABIO-RK)